iECDH10B_1368: Transport Outer Membrane
Organism: Escherichia coli str. K-12 substr. DH10B
1 reaction and 5 genes.

1. Salmochelin S4 Fe III transport via ton system extracellular (SALCHS4FEtonex)
   H+ [periplasm] + Salmochelin-S4-Fe-III [extracellular space] => H+ [cytosol] + Salmochelin-S4-Fe-III [periplasm]
   Genes: (fepA [ECDH10B_0543] or cirA [ECDH10B_2312]) and (tonB [ECDH10B_1367] and exbD [ECDH10B_3181] and exbB [ECDH10B_3182])

Genes: fepA, cirA, tonB, exbD, exbB